EC 2.6.1.11: acetylornithine transaminase

Reaction catalysed:
- N(2)-acetyl-L-ornithine + 2-oxoglutarate = N-acetyl-L-glutamate 5-semialdehyde + L-glutamate
Other names: acetylornithine 5-aminotransferase; acetylornithine aminotransferase; acetylornithine delta-transaminase; ACOAT; N(2)-acetylornithine 5-transaminase; N-acetylornithine aminotransferase; N-acetylornithine-delta-transaminase; succinylornithine aminotransferase
Comments:
- Also acts on L-ornithine and N(2)-succinyl-L-ornithine.
Class: Transferases (EC 2.-.-.-) > Transferring nitrogenous groups (EC 2.6.-.-) > Transaminases (EC 2.6.1.-)
Rhea reactions: N(2)-acetyl-L-ornithine + 2-oxoglutarate = N-acetyl-L-glutamate 5-semialdehyde + L-glutamate (RHEA:18049)
Cofactors recorded on its proteins: pyridoxal 5'-phosphate (106)
Pathways recorded on its proteins:
- Amino-acid biosynthesis; L-arginine biosynthesis; N(2)-acetyl-L-ornithine from L-glutamate (106)
- Amino-acid biosynthesis; L-lysine biosynthesis via DAP pathway; LL-2,6-diaminopimelate from (S)-tetrahydrodipicolinate (succinylase route) (10)
- Amino-acid degradation; L-arginine degradation via AST pathway; L-glutamate and succinate from L-arginine (1)

Swiss-Prot proteins (106 in 100 organisms):
- Agrobacterium fabrum (strain C58 / ATCC 33970) (Agrobacterium tumefaciens (strain C58)): argD (Q8UI71)
- Alnus glutinosa (European alder) (Betula alnus var. glutinosa): AG118 (O04866)
- Aquifex aeolicus (strain VF5): argD (O66442)
- Arabidopsis thaliana (Mouse-ear cress): WIN1 (Q9M8M7)
- Archaeoglobus fulgidus (strain ATCC 49558 / DSM 4304 / JCM 9628 / NBRC 100126 / VC-16): argD (O30156)
- Bacillus amyloliquefaciens (Bacillus velezensis): argD (Q9ZJ10)
- Bacillus anthracis: argD (Q81M98)
- Bacillus cereus (strain ATCC 14579 / DSM 31 / CCUG 7414 / JCM 2152 / NBRC 15305 / NCIMB 9373 / NCTC 2599 / NRRL B-3711): argD (Q818W2)
- Bacillus subtilis (strain 168): argD (P36839)
- Bifidobacterium longum (strain NCC 2705): argD (P59315)
- Bordetella bronchiseptica (strain ATCC BAA-588 / NCTC 13252 / RB50) (Alcaligenes bronchisepticus): argD1 (Q7WKW5), argD2 (Q7WDN7)
- Bordetella parapertussis (strain 12822 / ATCC BAA-587 / NCTC 13253): argD1 (Q7W7H6), argD2 (Q7W2N9)
- Bordetella pertussis (strain Tohama I / ATCC BAA-589 / NCTC 13251): argD1 (Q7VTJ7), argD2 (Q7VSH3)
- Bradyrhizobium diazoefficiens (strain JCM 10833 / BCRC 13528 / IAM 13628 / NBRC 14792 / USDA 110): argD1 (Q89VE9), argD2 (Q89LG2)
- Brucella melitensis biotype 1 (strain ATCC 23456 / CCUG 17765 / NCTC 10094 / 16M): argD (P63566)
- Brucella suis biovar 1 (strain 1330): argD (P63567)
- Buchnera aphidicola subsp. Acyrthosiphon pisum (strain APS) (Acyrthosiphon pisum symbiotic bacterium): argD (P57600)
- Buchnera aphidicola subsp. Schizaphis graminum (strain Sg): argD (P59086)
- Caldanaerobacter subterraneus subsp. tengcongensis (strain DSM 15242 / JCM 11007 / NBRC 100824 / MB4) (Thermoanaerobacter tengcongensis): argD (Q8R7C1)
- Campylobacter jejuni subsp. jejuni serotype O:2 (strain ATCC 700819 / NCTC 11168): argD (Q9PIR7)
- Candida glabrata (strain ATCC 2001 / BCRC 20586 / JCM 3761 / NBRC 0622 / NRRL Y-65 / CBS 138) (Yeast) (Nakaseomyces glabratus): ARG8 (Q6FXA4)
- Caulobacter vibrioides (strain ATCC 19089 / CIP 103742 / CB 15) (Caulobacter crescentus): argD1 (Q9AAL3), argD2 (Q9A652)
- Chlorobaculum tepidum (strain ATCC 49652 / DSM 12025 / NBRC 103806 / TLS) (Chlorobium tepidum): argD (P59316)
- Clostridium acetobutylicum (strain ATCC 824 / DSM 792 / JCM 1419 / IAM 19013 / LMG 5710 / NBRC 13948 / NRRL B-527 / VKM B-1787 / 2291 / W): argD (Q97GH9)
- Corynebacterium efficiens (strain DSM 44549 / YS-314 / AJ 12310 / JCM 11189 / NBRC 100395): argD (Q8FTN2)
- Corynebacterium glutamicum (strain ATCC 13032 / DSM 20300 / JCM 1318 / BCRC 11384 / CCUG 27702 / LMG 3730 / NBRC 12168 / NCIMB 10025 / NRRL B-2784 / 534): argD (Q59282)
- Debaryomyces hansenii (strain ATCC 36239 / CBS 767 / BCRC 21394 / JCM 1990 / NBRC 0083 / IGC 2968) (Yeast) (Torulaspora hansenii): ARG8 (Q6BUP9)
- Dictyostelium discoideum (Social amoeba): argD (Q55DT8)
- Eremothecium gossypii (strain ATCC 10895 / CBS 109.51 / FGSC 9923 / NRRL Y-1056) (Yeast) (Ashbya gossypii): ARG8 (Q75AW1)
- Escherichia coli (strain K12): argD (P18335)
- Escherichia coli O157:H7: argD (Q8X4S6)
- Escherichia coli O6:H1 (strain CFT073 / ATCC 700928 / UPEC): argD (P59317)
- Geobacillus stearothermophilus (Bacillus stearothermophilus): argD (Q07907)
- Gloeobacter violaceus (strain ATCC 29082 / PCC 7421): argD (Q7NN66)
- Haemophilus ducreyi (strain 35000HP / ATCC 700724): argD (Q7VMS5)
- Halalkalibacterium halodurans (strain ATCC BAA-125 / DSM 18197 / FERM 7344 / JCM 9153 / C-125) (Bacillus halodurans): argD (Q9K8V5)
- Kluyveromyces lactis (strain ATCC 8585 / CBS 2359 / DSM 70799 / NBRC 1267 / NRRL Y-1140 / WM37) (Yeast) (Candida sphaerica): ARG8 (O14433)
- Lactiplantibacillus plantarum (strain ATCC BAA-793 / NCIMB 8826 / WCFS1) (Lactobacillus plantarum): argD (O08321)
- Lactococcus lactis subsp. lactis (strain IL1403) (Streptococcus lactis): argD (Q9CHD3)
- Leptospira interrogans serogroup Icterohaemorrhagiae serovar Lai (strain 56601): argD (P24087)
- Leptospira interrogans serogroup Icterohaemorrhagiae serovar copenhageni (strain Fiocruz L1-130): argD (Q72RH8)
- Listeria innocua serovar 6a (strain ATCC BAA-680 / CLIP 11262): argD (Q92BC0)
- Listeria monocytogenes serotype 4b (strain F2365): argD (Q71Z79)
- Listeria monocytogenes serovar 1/2a (strain ATCC BAA-679 / EGD-e): argD (Q8Y6U4)
- Mesorhizobium japonicum (strain LMG 29417 / CECT 9101 / MAFF 303099) (Mesorhizobium loti (strain MAFF 303099)): argD (Q98BB7)
- Methanocaldococcus jannaschii (strain ATCC 43067 / DSM 2661 / JAL-1 / JCM 10045 / NBRC 100440) (Methanococcus jannaschii): argD (Q58131)
- Methanopyrus kandleri (strain AV19 / DSM 6324 / JCM 9639 / NBRC 100938): argD (Q8TUZ5)
- Methanosarcina acetivorans (strain ATCC 35395 / DSM 2834 / JCM 12185 / C2A): argD (Q8TUE8)
- Methanosarcina mazei (strain ATCC BAA-159 / DSM 3647 / Goe1 / Go1 / JCM 11833 / OCM 88) (Methanosarcina frisia): argD (Q8PX16)
- Methanothermobacter thermautotrophicus (strain ATCC 29096 / DSM 1053 / JCM 10044 / NBRC 100330 / Delta H) (Methanobacterium thermoautotrophicum): argD (O27392)
- Mycobacterium bovis (strain ATCC BAA-935 / AF2122/97): argD (P63569)
- Mycobacterium leprae (strain TN): argD (Q9CC12)
- Mycobacterium tuberculosis (strain ATCC 25618 / H37Rv): argD (P9WPZ7)
- Mycobacterium tuberculosis (strain CDC 1551 / Oshkosh): argD (P9WPZ6)
- Mycolicibacterium smegmatis (strain ATCC 700084 / mc(2)155) (Mycobacterium smegmatis): argD (A0QYS9)
- Myxococcus xanthus: argD (P59318)
- Neisseria meningitidis serogroup A / serotype 4A (strain DSM 15465 / Z2491): argD (Q9JTX9)
- Neisseria meningitidis serogroup B (strain ATCC BAA-335 / MC58): argD (Q9JYY4)
- Neurospora crassa (strain ATCC 24698 / 74-OR23-1A / CBS 708.71 / DSM 1257 / FGSC 987): arg-8 (Q9P3I3)
- Nitrosomonas europaea (strain ATCC 19718 / CIP 103999 / KCTC 2705 / NBRC 14298): argD (Q82UP3)
- Nostoc sp. (strain PCC 7120 / SAG 25.82 / UTEX 2576): argD (P54752)
- Oceanobacillus iheyensis (strain DSM 14371 / CIP 107618 / JCM 11309 / KCTC 3954 / HTE831): argD (Q8CUM9)
- Parasynechococcus marenigrum (strain WH8102): argD (Q7U5R5)
- Pasteurella multocida (strain Pm70): argD (Q9CNT1)
- Photorhabdus laumondii subsp. laumondii (strain DSM 15139 / CIP 105565 / TT01) (Photorhabdus luminescens subsp. laumondii): argD (Q7N9E5)
- Prochlorococcus marinus (strain MIT 9313): argD (Q7V8L1)
- Prochlorococcus marinus (strain SARG / CCMP1375 / SS120): argD (Q7VAS9)
- Prochlorococcus marinus subsp. pastoris (strain CCMP1986 / NIES-2087 / MED4): argD (Q7V0G0)
- Pseudomonas aeruginosa (strain ATCC 15692 / DSM 22644 / CIP 104116 / JCM 14847 / LMG 12228 / 1C / PRS 101 / PAO1): aruC (O30508)
- Pseudomonas putida (strain ATCC 47054 / DSM 6125 / CFBP 8728 / NCIMB 11950 / KT2440): argD (P59319)
- Pseudomonas syringae pv. tomato (strain ATCC BAA-871 / DC3000): argD1 (Q885K0), argD2 (Q882K8)
- Ralstonia nicotianae (strain ATCC BAA-1114 / GMI1000) (Ralstonia solanacearum): argD (Q8XWN8)
- Rhizobium meliloti (strain 1021) (Ensifer meliloti) (Sinorhizobium meliloti): argD (Q92SA0)
- Rhodobacter capsulatus (strain ATCC BAA-309 / NBRC 16581 / SB1003): argD (P30900)
- Saccharomyces cerevisiae (strain ATCC 204508 / S288c) (Baker's yeast): ARG8 (P18544)
- Salmonella typhi: argD (Q8Z1Z3)
- Salmonella typhimurium (strain LT2 / SGSC1412 / ATCC 700720): argD (P40732)
- Schizosaccharomyces pombe (strain 972 / ATCC 24843) (Fission yeast): arg1 (O74548)
- Shewanella oneidensis (strain ATCC 700550 / JCM 31522 / CIP 106686 / LMG 19005 / NCIMB 14063 / MR-1): argD (P59320)
- Shigella flexneri: argD (P59321)
- Staphylococcus epidermidis (strain ATCC 12228 / FDA PCI 1200): argD (Q8CSG1)
- Staphylococcus epidermidis (strain ATCC 35984 / DSM 28319 / BCRC 17069 / CCUG 31568 / BM 3577 / RP62A): argD (Q5HP24)
- Streptococcus mutans serotype c (strain ATCC 700610 / UA159): argD (Q59928)
- Streptomyces avermitilis (strain ATCC 31267 / DSM 46492 / JCM 5070 / NBRC 14893 / NCIMB 12804 / NRRL 8165 / MA-4680): argD (Q828A3)
- Streptomyces clavuligerus: argD (Q9LCS5)
- Streptomyces coelicolor (strain ATCC BAA-471 / A3(2) / M145): argD (Q9L1A4)
- Synechocystis sp. (strain ATCC 27184 / PCC 6803 / Kazusa): argD (P73133)
- Thermosynechococcus vestitus (strain NIES-2133 / IAM M-273 / BP-1): argD (P59322)
- Thermotoga maritima (strain ATCC 43589 / DSM 3109 / JCM 10099 / NBRC 100826 / MSB8): argD (Q9X2A5)
- Vibrio cholerae serotype O1 (strain ATCC 39315 / El Tor Inaba N16961): argD (Q9KNW2)
- Vibrio parahaemolyticus serotype O3:K6 (strain RIMD 2210633): argD (Q87L20)
- Vibrio vulnificus (strain CMCP6): argD (P59323)
- Vibrio vulnificus (strain YJ016): argD (Q7MH19)
- Wolinella succinogenes (strain ATCC 29543 / DSM 1740 / CCUG 13145 / JCM 31913 / LMG 7466 / NCTC 11488 / FDC 602W) (Vibrio succinogenes): argD (Q7MAE6)
- Xanthomonas campestris pv. campestris (strain ATCC 33913 / DSM 3586 / NCPPB 528 / LMG 568 / P 25): argD (Q8P5Q4)
- Xanthomonas citri pv. citri (strain 306): argD (Q8PH31)
- Xylella fastidiosa (strain 9a5c): argD (Q9PDF2)
- Xylella fastidiosa (strain Temecula1 / ATCC 700964): argD (Q87DM8)
- Yarrowia lipolytica (strain CLIB 122 / E 150) (Yeast) (Candida lipolytica): ARG8 (Q6C846)
- Yersinia pestis: argD (P59324)
